Pathway: flavonoid biosynthesis
Organism: Rhododendron dauricum (Azalea daurica)

Class: Secondary metabolite biosynthesis

Member: Chalcone synthase, gene CHS, UniProt A0A2Z5QL08, EC 2.3.1.74
  (E)-4-coumaroyl-CoA + 3 malonyl-CoA + 3 H(+) => 2',4,4',6'-tetrahydroxychalcone + 3 CO2 + 4 CoA [RHEA:11128] PMID:27729920
  Function: The primary product of this enzyme is 4,2',4',6'-tetrahydroxychalcone (also termed naringenin-chalcone or chalcone) which can under specific conditions spontaneously isomerize into naringenin.
  Evidence for the pathway: experimental (PMID:27729920)
